Automatic matches of the figure's words to Homo sapiens gene names (unchecked): PRF1, ENO4, ENO3, PRKG1, ENO1, ENO2

Caption: (A) A proposed pathway to convert glycerol to polyhydroxybutyrate (PHB). (B) The PHB synthesis gene cluster identified in the genome of Zobellella denitrificans ZD1. The pathway figure was adapted from Martinez-Gomez et al. [].
Paper: Analysis of Zobellella denitrificans ZD1 draft genome: Genes and gene clusters responsible for high polyhydroxybutyrate (PHB) production from glycerol under saline conditions and its CRISPR-Cas system. Yu-Wei Wu, et al. PLoS One. 2019;14(9):e0222143. PMC6742469, F2
Pathway figure: A proposed pathway to convert glycerol to polyhydroxybutyrate (PHB)
